Membrane-bound O-acyltransferase 7 (MBOAT7)-driven phosphatidylinositol remodeling in advanced liver disease
Membrane-bound O-acyltransferase 7 (MBOAT7)-driven phosphatidylinositol remodeling in advanced liver disease. Venkateshwari Varadharajan, et al. J Lipid Res. 2022 Jul;63(7):100234. PMC9240865, F2

MBOAT7 plays a unique role in PI homeostasis by esterifying LPI to several PUFA acyl-CoAs including arachidonyl-CoA (20:4) to generate the most abundant PI species (PI 38:4; where the sn-1 position harbors a stearate 18:0 and the sn-2 position harbors arachidonic acid 20:4). Within the Land’s cycle, MBOAT7-dependent esterification opposes the actions of cytosolic PLA2, which instead cleaves PUFAs such as AA from 38:4 PI to generate downstream AA-derived lipid mediators including leukotrienes, prostanoids, thromboxanes, lipoxins, and epoxyeicosatrienoic acids. In parallel to MBOAT7-driven synthesis of 38:4 PI, the de novo “Kennedy” pathway can also generate large amounts of PI 38:4 using CDP-DAG as a substrate. Although MBOAT7 specifically regulates reacylation in the Land’s cycle, it could indirectly impact the substrate availability of 38:4 PI to the arachidonate PI cycle, which is initiated by a parallel pathway where inositol is added to CDP-DAG (18:0/20:4) by phosphatidylinositol synthase (PIS) to also form 38:4 PI. Current evidence suggests that both PIS-generated as well as MBOAT7-generated 38:4 can serve as substrate for phosphatidylinositol kinases to form the key second messengers known as PIPs (including PI [18:0/20:4]-4P, PI [18:0/20:4]-4,5P2) and lipid mediators downstream of phospholipase C in the arachidonate PI cycle (IP3, DAG [18:0/20:4], PA [18:0/20:4], and CDP-DAG [18:0/20:4]). CL, cardiolipin; G3P, glycerol-3-phosphate; IP3, inositol trisphosphate; LPA, lysophosphatidic acid, PG, phosphatidylglycerol; PIS, phosphatidylinositol synthase; PI4P, phosphatidylinositol-4-phosphate; PI4,5-P, phosphatidylinositol 4,5-bisphosphate; PS, phosphatidylserine.

Text mining of the figure suggests these Homo sapiens genes: LPA, MBOAT7, PC
Text mining of the figure suggests these Mus musculus genes: Mboat7, Ps, pc, pl
